S-adenosyl-L-methionine:(-)-5'-demethylyatein 5'-O-methyltransferase
KEGG reaction R11545

Equation:
S-Adenosyl-L-methionine + (-)-5'-Demethylyatein <=> S-Adenosyl-L-homocysteine + Dihydroanhydropodorhizol

Compounds:
* S-Adenosyl-L-methionine (C00019, C15H22N6O5S)
* S-Adenosyl-L-homocysteine (C00021, C14H20N6O5S)
* Dihydroanhydropodorhizol (C10557, C22H24O7)
* (-)-5'-Demethylyatein (C21184, C21H22O7)

Substrate-product pairs:
* Dihydroanhydropodorhizol / (-)-5'-Demethylyatein (RC00392)

Pathways:
* Biosynthesis of various plant secondary metabolites (map00999)
* Metabolic pathways (map01100)
* Biosynthesis of secondary metabolites (map01110)

Modules:
* Podophyllotoxin biosynthesis, coniferyl alcohol => podophyllotoxin (M00902)

Enzymes:
* 5'-demethylyatein 5'-O-methyltransferase (EC 2.1.1.330)

Orthologs:
* 5'-demethylyatein 5'-O-methyltransferase (OMT1, K21204)

Cross-references:
* RHEA: 49043
